MNXR198888: reaction in the MetaNetX namespace

Reaction: L-aspartate + menaquinone-8 = menaquinol-8 + iminosuccinate
Mass and charge balanced.
Compounds:
- L-aspartate (MNXM1364497; chebi:29991), C4H6NO4, charge -1, SMILES [NH3+][C@@H](CC(=O)[O-])C(=O)[O-]
- menaquinone-8 (MNXM1370054; chebi:44027), C51H72O2, charge 0, SMILES CC(C)=CCC/C(C)=C/CC/C(C)=C/CC/C(C)=C/CC/C(C)=C/CC/C(C)=C/CC/C(C)=C/CC/C(C)=C/CC1=C(C)C(=O)C2=C(C=CC=C2)C1=O
- menaquinol-8 (MNXM1368770; chebi:61684), C51H74O2, charge 0, SMILES CC(C)=CCC/C(C)=C/CC/C(C)=C/CC/C(C)=C/CC/C(C)=C/CC/C(C)=C/CC/C(C)=C/CC/C(C)=C/CC1=C(C)C(O)=C2C=CC=CC2=C1O
- iminosuccinate (MNXM1370456; chebi:77875), C4H4NO4, charge -1, SMILES [NH2+]=C(CC(=O)[O-])C(=O)[O-]

The same reaction in each source database:
- Rhea 29191: menaquinone-8 + L-aspartate = iminosuccinate + menaquinol-8
